Source: MetaCyc pathway diagram

Processes:
1. 2 H+ + NADPH + 1-piperideine 6-carboxylate => NADP+ + L-pipecolate
   catalysed by: 1-piperideine 6-carboxylate reductase; L-piperideine 6-carboxylate reductase; tetrahydropiperidine-2-carboxylate reductase 1 (inhibited by NADP+)
2. O2 + H2O + lys => hydrogen peroxide + 6-amino-2-oxohexanoate + ammonium
   catalysed by: L-lysine α-oxidase (needs or is activated by FAD) (inhibited by Hg2+, Cu2+, Zn2+, 1,6-diaminohexane, putrescine, cadaverine, 6-aminohexanoate, Co2+, p-chloromercuribenzoate)
3. 2-oxoglutarate + lys => 6-amino-2-oxohexanoate + glu
   catalysed by: AT2G13810.1
4. 6-amino-2-oxohexanoate => H+ + H2O + 1-piperideine-2-carboxylate
5. 1-piperideine-2-carboxylate + NAD(P)H + 2 H+ => NAD(P)+ + L-pipecolate
   catalysed by: DpkA (inhibited by potassium cyanide, Co2+, Mn2+, Zn2+, Hg2+, fluoride, p-chloromercuribenzoate); ketimine reductase
6. O2 + L-pipecolate => H+ + 1-piperideine 6-carboxylate + hydrogen peroxide
   catalysed by: L-pipecolate oxidase [peroxisome]; AmaB [membrane]
7. NAD(P)+ + 1-piperideine 6-carboxylate + 2 H2O => H+ + L-2-aminoadipate + NAD(P)H
8. L-2-aminoadipate + 2-oxoglutarate <=> 2-oxoadipate + glu
   catalysed by: LysN; α-aminoadipate aminotransferase; kynurenine/alpha-aminoadipate aminotransferase
9. coenzyme A + 2-oxoadipate + NAD+ => CO2 + glutaryl-CoA + NADH
   catalysed by: probable 2-oxoglutarate dehydrogenase E1 component DHKTD1

This is the pathway L-lysine degradation II (L-pipecolate pathway)

Identifier: PWY66-425
